Estradiol dipropionate (JAN)
KEGG drug D01617
Also called: Ovahormon (TN)

Properties:
Formula: C24H32O4
Exact mass: 384.2301
Mol weight: 384.51

Efficacy:
Menstruation disorder agent, Estrogen receptor agonist

Targets:
NR3A (ESR)

Pathways of the targets:
Estrogen signaling pathway (hsa04915)

Metabolism:
Enzyme: CYP3A4

Class:
Hormonal agent
DG01986  Estrogen
DG01584  Estrogen receptor agonist
Metabolizing enzyme substrate
DG01633  CYP3A/CYP3A4 substrate
DG02913  CYP3A4 substrate

Classification:
Anatomical Therapeutic Chemical (ATC) classification > G GENITO URINARY SYSTEM AND SEX HORMONES > G03 SEX HORMONES AND MODULATORS OF THE GENITAL SYSTEM > G03C ESTROGENS > G03CA Natural and semisynthetic estrogens, plain > G03CA03 Estradiol
Drug groups > Hormonal agent > DG01986  Estrogen > DG00462  Estradiol
Drug groups > Hormonal agent > DG01584  Estrogen receptor agonist > DG00462  Estradiol
Drug groups > Metabolizing enzyme substrate > DG01633  CYP3A/CYP3A4 substrate > DG02913  CYP3A4 substrate > DG00462  Estradiol
Target-based classification of drugs > Nuclear receptors > Estrogen like receptors > Estrogen receptor > NR3A (ESR)
Drug metabolizing enzymes and transporters [br08309.html] > Drug metabolizing enzymes

Comment:
Estrogen
Same as: C13077
ATC code: G03CA03
Chemical structure group: DG00462
Product (DG00462): D00105<JP/US> D01413<JP/US> D04061<US> D04063<US> D07918<US>

Cross-references:
CAS: 113-38-2
PubChem: 7848680
ChEBI: 31560
LigandBox: D01617
J-GLOBAL: J5.131D
